Regulated entity: GNAI1 (part 5 of 5)
Type: protein
Organism: Homo sapiens
Identifier: P63096
Protein name: Guanine nucleotide-binding protein G(i) subunit alpha-1

Curated causal relations that act on it:
1. OPRM1 (Mu-type opioid receptor) up-regulates the activity of GNAI1 by binding.
  Evidence (PMID 31160049; Homo sapiens, HEK-293A cell; GPCR-Ga dataset): Here we systematically quantified ligand-induced interactions between 148 GPCRs and all 11 unique G alpha subunit C-termini. For each receptor, we probed chimeric G alpha subunit activation via a transforming growth factor-alpha (TGF alpha) shedding response in HEK293 cells lacking endogenous Gq/11- and G12/13- signaling.   We defined positive coupling if any member of the subfamily scored LogRAi ≥ -1 and negative coupling if all of the members scored LogRAi < -1 (Figure 3A-B). ROC analysis gives AUC = 0.78 (Figure S4A) when considering high-confidence known coupling data and suggested a threshold of LogRAi ≥ -1.0 for defining true couplings.   The score associated to this interaction has a LogRAi ≥ -1.0.
  Evidence (PMID 31142646; Homo sapiens, HEK-293A cell; Subtype(s): GsL; Source: Bouvier, Lambert, Martemyanov; Cell line: HEK293T (Bouvier, Martemyanov); HEK293 (Lambert); % of 1' G protein subtype (GproteinDb merged): 100%): Here, we directly assess coupling between 14 representative GPCRs and 16 Gα subunits, including one wild-type Gα subunit from each of the four families and 12 chimeras with exchanged C termini. We use a sensitive bioluminescence resonance energy transfer (BRET) assay that provides control over both ligand and nucleotide binding, and allows direct comparison across G protein families. We find that the Gs- and Gq-coupled receptors we studied are relatively promiscuous and always couple to some extent to Gi1 heterotrimers. In contrast, Gi-coupled receptors are more selective. Our results with Gα subunit chimeras show that the Gα C terminus is important for coupling selectivity, but no more so than the Gα subunit core.
  Evidence (PMID 35302493; Homo sapiens, HEK-293A cell; Subtype(s): Gi1; Source: Bouvier, Lambert; Cell line: HEK293T (Bouvier); HEK293 (Lambert); % of 1' G protein subtype (GproteinDb merged): 97%): This study describes the development and validation of a genetically encoded ebBRET-based biosensor platform allowing live-cell mapping of GPCR-G protein coupling preferences covering 12 heterotrimeric G proteins. Profiling of 100 therapeutically relevant human GPCRs resulted in 1500 pathway-specific concentration-response curves and revealed a great diversity of coupling profiles ranging from exquisite selectivity to broad promiscuity.In our dataset, which is the first using unmodified GPCRs and Gα proteins (except for Gs), 29% of the receptors coupled to only one family, whereas others displayed more promiscuity by coupling to 2, 3, or 4 families (36%, 25%, and 10%, respectively).
2. OXGR1 (2-oxoglutarate receptor 1) up-regulates the activity of GNAI1 by binding.
  Evidence (PMID 31160049; Homo sapiens, HEK-293A cell; GPCR-Ga dataset): Here we systematically quantified ligand-induced interactions between 148 GPCRs and all 11 unique G alpha subunit C-termini. For each receptor, we probed chimeric G alpha subunit activation via a transforming growth factor-alpha (TGF alpha) shedding response in HEK293 cells lacking endogenous Gq/11- and G12/13- signaling.   We defined positive coupling if any member of the subfamily scored LogRAi ≥ -1 and negative coupling if all of the members scored LogRAi < -1 (Figure 3A-B). ROC analysis gives AUC = 0.78 (Figure S4A) when considering high-confidence known coupling data and suggested a threshold of LogRAi ≥ -1.0 for defining true couplings.   The score associated to this interaction has a LogRAi ≥ -1.0.
3. OXTR (Oxytocin receptor) up-regulates the activity of GNAI1 by binding.
  Evidence (PMID 30739093; Homo sapiens): OT binds to its cognate G protein–coupled receptor (OTR) and exerts diverse effects, including stimulation (Gs) or inhibition (Gi/o) of adenylyl cyclase, stimulation of potassium channel currents (Gi), and activation of phospholipase C (Gq).
  Evidence (PMID 31160049; Homo sapiens, HEK-293A cell; GPCR-Ga dataset): Here we systematically quantified ligand-induced interactions between 148 GPCRs and all 11 unique G alpha subunit C-termini. For each receptor, we probed chimeric G alpha subunit activation via a transforming growth factor-alpha (TGF alpha) shedding response in HEK293 cells lacking endogenous Gq/11- and G12/13- signaling.   We defined positive coupling if any member of the subfamily scored LogRAi ≥ -1 and negative coupling if all of the members scored LogRAi < -1 (Figure 3A-B). ROC analysis gives AUC = 0.78 (Figure S4A) when considering high-confidence known coupling data and suggested a threshold of LogRAi ≥ -1.0 for defining true couplings.   The score associated to this interaction has a LogRAi ≥ -1.0.
4. P2RY1 (P2Y purinoceptor 1) up-regulates the activity of GNAI1 by binding.
  Evidence (PMID 31160049; Homo sapiens, HEK-293A cell; GPCR-Ga dataset): Here we systematically quantified ligand-induced interactions between 148 GPCRs and all 11 unique G alpha subunit C-termini. For each receptor, we probed chimeric G alpha subunit activation via a transforming growth factor-alpha (TGF alpha) shedding response in HEK293 cells lacking endogenous Gq/11- and G12/13- signaling.   We defined positive coupling if any member of the subfamily scored LogRAi ≥ -1 and negative coupling if all of the members scored LogRAi < -1 (Figure 3A-B). ROC analysis gives AUC = 0.78 (Figure S4A) when considering high-confidence known coupling data and suggested a threshold of LogRAi ≥ -1.0 for defining true couplings.   The score associated to this interaction has a LogRAi ≥ -1.0.
5. P2RY10 (Putative P2Y purinoceptor 10) up-regulates the activity of GNAI1 by binding.
  Evidence (PMID 31160049; Homo sapiens, HEK-293A cell; GPCR-Ga dataset): Here we systematically quantified ligand-induced interactions between 148 GPCRs and all 11 unique G alpha subunit C-termini. For each receptor, we probed chimeric G alpha subunit activation via a transforming growth factor-alpha (TGF alpha) shedding response in HEK293 cells lacking endogenous Gq/11- and G12/13- signaling.   We defined positive coupling if any member of the subfamily scored LogRAi ≥ -1 and negative coupling if all of the members scored LogRAi < -1 (Figure 3A-B). ROC analysis gives AUC = 0.78 (Figure S4A) when considering high-confidence known coupling data and suggested a threshold of LogRAi ≥ -1.0 for defining true couplings.   The score associated to this interaction has a LogRAi ≥ -1.0.
  Evidence (PMID 31142646; Homo sapiens, HEK-293A cell; Subtype(s): Gq; Source: Bouvier, Lambert, Martemyanov; Cell line: HEK293T (Bouvier, Martemyanov); HEK293 (Lambert); % of 1' G protein subtype (GproteinDb merged): 28%): Here, we directly assess coupling between 14 representative GPCRs and 16 Gα subunits, including one wild-type Gα subunit from each of the four families and 12 chimeras with exchanged C termini. We use a sensitive bioluminescence resonance energy transfer (BRET) assay that provides control over both ligand and nucleotide binding, and allows direct comparison across G protein families. We find that the Gs- and Gq-coupled receptors we studied are relatively promiscuous and always couple to some extent to Gi1 heterotrimers. In contrast, Gi-coupled receptors are more selective. Our results with Gα subunit chimeras show that the Gα C terminus is important for coupling selectivity, but no more so than the Gα subunit core.
6. P2RY11 (P2Y purinoceptor 11) up-regulates the activity of GNAI1 by binding.
  Evidence (PMID 31160049; Homo sapiens, HEK-293A cell; GPCR-Ga dataset): Here we systematically quantified ligand-induced interactions between 148 GPCRs and all 11 unique G alpha subunit C-termini. For each receptor, we probed chimeric G alpha subunit activation via a transforming growth factor-alpha (TGF alpha) shedding response in HEK293 cells lacking endogenous Gq/11- and G12/13- signaling.   We defined positive coupling if any member of the subfamily scored LogRAi ≥ -1 and negative coupling if all of the members scored LogRAi < -1 (Figure 3A-B). ROC analysis gives AUC = 0.78 (Figure S4A) when considering high-confidence known coupling data and suggested a threshold of LogRAi ≥ -1.0 for defining true couplings.   The score associated to this interaction has a LogRAi ≥ -1.0.
7. P2RY12 (P2Y purinoceptor 12) up-regulates the activity of GNAI1 by binding.
  Evidence (PMID 31160049; Homo sapiens, HEK-293A cell; GPCR-Ga dataset): Here we systematically quantified ligand-induced interactions between 148 GPCRs and all 11 unique G alpha subunit C-termini. For each receptor, we probed chimeric G alpha subunit activation via a transforming growth factor-alpha (TGF alpha) shedding response in HEK293 cells lacking endogenous Gq/11- and G12/13- signaling.   We defined positive coupling if any member of the subfamily scored LogRAi ≥ -1 and negative coupling if all of the members scored LogRAi < -1 (Figure 3A-B). ROC analysis gives AUC = 0.78 (Figure S4A) when considering high-confidence known coupling data and suggested a threshold of LogRAi ≥ -1.0 for defining true couplings.   The score associated to this interaction has a LogRAi ≥ -1.0.
8. P2RY14 (P2Y purinoceptor 14) up-regulates the activity of GNAI1 by binding.
  Evidence (PMID 31160049; Homo sapiens; GPCR-Ga dataset): Here we systematically quantified ligand-induced interactions between 148 GPCRs and all 11 unique G alpha subunit C-termini. For each receptor, we probed chimeric G alpha subunit activation via a transforming growth factor-alpha (TGF alpha) shedding response in HEK293 cells lacking endogenous Gq/11- and G12/13- signaling.   We defined positive coupling if any member of the subfamily scored LogRAi ≥ -1 and negative coupling if all of the members scored LogRAi < -1 (Figure 3A-B). ROC analysis gives AUC = 0.78 (Figure S4A) when considering high-confidence known coupling data and suggested a threshold of LogRAi ≥ -1.0 for defining true couplings.   The score associated to this interaction has a LogRAi ≥ -1.0.
9. P2RY2 (P2Y purinoceptor 2) up-regulates the activity of GNAI1 by binding.
  Evidence (PMID 35302493; Homo sapiens, HEK-293A cell; Subtype(s): Gi1; Source: Bouvier; Cell line: HEK293T (Bouvier); % of 1' G protein subtype (GproteinDb merged): 95%): This study describes the development and validation of a genetically encoded ebBRET-based biosensor platform allowing live-cell mapping of GPCR-G protein coupling preferences covering 12 heterotrimeric G proteins. Profiling of 100 therapeutically relevant human GPCRs resulted in 1500 pathway-specific concentration-response curves and revealed a great diversity of coupling profiles ranging from exquisite selectivity to broad promiscuity.In our dataset, which is the first using unmodified GPCRs and Gα proteins (except for Gs), 29% of the receptors coupled to only one family, whereas others displayed more promiscuity by coupling to 2, 3, or 4 families (36%, 25%, and 10%, respectively).
10. P2RY4 (P2Y purinoceptor 4) up-regulates the activity of GNAI1 by binding.
  Evidence (PMID 31160049; Homo sapiens, HEK-293A cell; GPCR-Ga dataset): Here we systematically quantified ligand-induced interactions between 148 GPCRs and all 11 unique G alpha subunit C-termini. For each receptor, we probed chimeric G alpha subunit activation via a transforming growth factor-alpha (TGF alpha) shedding response in HEK293 cells lacking endogenous Gq/11- and G12/13- signaling.   We defined positive coupling if any member of the subfamily scored LogRAi ≥ -1 and negative coupling if all of the members scored LogRAi < -1 (Figure 3A-B). ROC analysis gives AUC = 0.78 (Figure S4A) when considering high-confidence known coupling data and suggested a threshold of LogRAi ≥ -1.0 for defining true couplings.   The score associated to this interaction has a LogRAi ≥ -1.0.
11. PRLHR (Prolactin-releasing peptide receptor) up-regulates the activity of GNAI1 by binding.
  Evidence (PMID 31160049; Homo sapiens, HEK-293A cell; GPCR-Ga dataset): Here we systematically quantified ligand-induced interactions between 148 GPCRs and all 11 unique G alpha subunit C-termini. For each receptor, we probed chimeric G alpha subunit activation via a transforming growth factor-alpha (TGF alpha) shedding response in HEK293 cells lacking endogenous Gq/11- and G12/13- signaling.   We defined positive coupling if any member of the subfamily scored LogRAi ≥ -1 and negative coupling if all of the members scored LogRAi < -1 (Figure 3A-B). ROC analysis gives AUC = 0.78 (Figure S4A) when considering high-confidence known coupling data and suggested a threshold of LogRAi ≥ -1.0 for defining true couplings.   The score associated to this interaction has a LogRAi ≥ -1.0.
12. PTAFR (Platelet-activating factor receptor) up-regulates the activity of GNAI1 by binding.
  Evidence (PMID 31160049; Homo sapiens; GPCR-Ga dataset): Here we systematically quantified ligand-induced interactions between 148 GPCRs and all 11 unique G alpha subunit C-termini. For each receptor, we probed chimeric G alpha subunit activation via a transforming growth factor-alpha (TGF alpha) shedding response in HEK293 cells lacking endogenous Gq/11- and G12/13- signaling.   We defined positive coupling if any member of the subfamily scored LogRAi ≥ -1 and negative coupling if all of the members scored LogRAi < -1 (Figure 3A-B). ROC analysis gives AUC = 0.78 (Figure S4A) when considering high-confidence known coupling data and suggested a threshold of LogRAi ≥ -1.0 for defining true couplings.   The score associated to this interaction has a LogRAi ≥ -1.0.
13. PTGER1 (Prostaglandin E2 receptor EP1 subtype) up-regulates the activity of GNAI1 by binding.
  Evidence (PMID 35302493; Homo sapiens, HEK-293A cell; Subtype(s): Gi1; Source: Bouvier; Cell line: HEK293T (Bouvier); HEK293A (); % of 1' G protein subtype (GproteinDb merged): 68%): This study describes the development and validation of a genetically encoded ebBRET-based biosensor platform allowing live-cell mapping of GPCR-G protein coupling preferences covering 12 heterotrimeric G proteins. Profiling of 100 therapeutically relevant human GPCRs resulted in 1500 pathway-specific concentration-response curves and revealed a great diversity of coupling profiles ranging from exquisite selectivity to broad promiscuity.In our dataset, which is the first using unmodified GPCRs and Gα proteins (except for Gs), 29% of the receptors coupled to only one family, whereas others displayed more promiscuity by coupling to 2, 3, or 4 families (36%, 25%, and 10%, respectively).
14. PTGER3 (Prostaglandin E2 receptor EP3 subtype) up-regulates the activity of GNAI1 by binding.
  Evidence (PMID 35302493; Homo sapiens, HEK-293A cell; Subtype(s): Gi1; Source: Bouvier; Cell line: HEK293T (Bouvier); HEK293A (); % of 1' G protein subtype (GproteinDb merged): 98%): This study describes the development and validation of a genetically encoded ebBRET-based biosensor platform allowing live-cell mapping of GPCR-G protein coupling preferences covering 12 heterotrimeric G proteins. Profiling of 100 therapeutically relevant human GPCRs resulted in 1500 pathway-specific concentration-response curves and revealed a great diversity of coupling profiles ranging from exquisite selectivity to broad promiscuity.In our dataset, which is the first using unmodified GPCRs and Gα proteins (except for Gs), 29% of the receptors coupled to only one family, whereas others displayed more promiscuity by coupling to 2, 3, or 4 families (36%, 25%, and 10%, respectively).
  Evidence (PMID 31160049; Homo sapiens, HEK-293A cell; GPCR-Ga dataset): Here we systematically quantified ligand-induced interactions between 148 GPCRs and all 11 unique G alpha subunit C-termini. For each receptor, we probed chimeric G alpha subunit activation via a transforming growth factor-alpha (TGF alpha) shedding response in HEK293 cells lacking endogenous Gq/11- and G12/13- signaling.   We defined positive coupling if any member of the subfamily scored LogRAi ≥ -1 and negative coupling if all of the members scored LogRAi < -1 (Figure 3A-B). ROC analysis gives AUC = 0.78 (Figure S4A) when considering high-confidence known coupling data and suggested a threshold of LogRAi ≥ -1.0 for defining true couplings.   The score associated to this interaction has a LogRAi ≥ -1.0.
15. PTGER3 (Prostaglandin E2 receptor EP3 subtype) up-regulates GNAI1 by binding.
  Evidence (PMID 12038972; Homo sapiens): Ep3 receptor signals are primarily involved in adenylyl cyclase via g(i) activation, and in ca(2+)-mobilization through g(beta)(gamma) from g(i)
16. PTGER4 (Prostaglandin E2 receptor EP4 subtype) up-regulates the activity of GNAI1 by binding.
  Evidence (PMID 31160049; Homo sapiens, HEK-293A cell; GPCR-Ga dataset): Here we systematically quantified ligand-induced interactions between 148 GPCRs and all 11 unique G alpha subunit C-termini. For each receptor, we probed chimeric G alpha subunit activation via a transforming growth factor-alpha (TGF alpha) shedding response in HEK293 cells lacking endogenous Gq/11- and G12/13- signaling.   We defined positive coupling if any member of the subfamily scored LogRAi ≥ -1 and negative coupling if all of the members scored LogRAi < -1 (Figure 3A-B). ROC analysis gives AUC = 0.78 (Figure S4A) when considering high-confidence known coupling data and suggested a threshold of LogRAi ≥ -1.0 for defining true couplings.   The score associated to this interaction has a LogRAi ≥ -1.0.
  Evidence (PMID 35302493; Homo sapiens, HEK-293A cell; Subtype(s): Gi1; Source: Bouvier; Cell line: HEK293T (Bouvier); HEK293A (); % of 1' G protein subtype (GproteinDb merged): 88%): This study describes the development and validation of a genetically encoded ebBRET-based biosensor platform allowing live-cell mapping of GPCR-G protein coupling preferences covering 12 heterotrimeric G proteins. Profiling of 100 therapeutically relevant human GPCRs resulted in 1500 pathway-specific concentration-response curves and revealed a great diversity of coupling profiles ranging from exquisite selectivity to broad promiscuity.In our dataset, which is the first using unmodified GPCRs and Gα proteins (except for Gs), 29% of the receptors coupled to only one family, whereas others displayed more promiscuity by coupling to 2, 3, or 4 families (36%, 25%, and 10%, respectively).
17. PTH1R (Parathyroid hormone/parathyroid hormone-related peptide receptor) up-regulates the activity of GNAI1 by binding.
  Evidence (PMID 35302493; Homo sapiens, HEK-293A cell; Subtype(s): Gi1; Source: Bouvier; Cell line: HEK293T (Bouvier); % of 1' G protein subtype (GproteinDb merged): 69%): This study describes the development and validation of a genetically encoded ebBRET-based biosensor platform allowing live-cell mapping of GPCR-G protein coupling preferences covering 12 heterotrimeric G proteins. Profiling of 100 therapeutically relevant human GPCRs resulted in 1500 pathway-specific concentration-response curves and revealed a great diversity of coupling profiles ranging from exquisite selectivity to broad promiscuity.In our dataset, which is the first using unmodified GPCRs and Gα proteins (except for Gs), 29% of the receptors coupled to only one family, whereas others displayed more promiscuity by coupling to 2, 3, or 4 families (36%, 25%, and 10%, respectively).
18. S1PR1 (Sphingosine 1-phosphate receptor 1) up-regulates the activity of GNAI1 by binding.
  Evidence (PMID 35302493; Homo sapiens, HEK-293A cell; Subtype(s): Gi1; Source: Bouvier; Cell line: HEK293T (Bouvier); % of 1' G protein subtype (GproteinDb merged): 100%): This study describes the development and validation of a genetically encoded ebBRET-based biosensor platform allowing live-cell mapping of GPCR-G protein coupling preferences covering 12 heterotrimeric G proteins. Profiling of 100 therapeutically relevant human GPCRs resulted in 1500 pathway-specific concentration-response curves and revealed a great diversity of coupling profiles ranging from exquisite selectivity to broad promiscuity.In our dataset, which is the first using unmodified GPCRs and Gα proteins (except for Gs), 29% of the receptors coupled to only one family, whereas others displayed more promiscuity by coupling to 2, 3, or 4 families (36%, 25%, and 10%, respectively).
  Evidence (PMID 31160049; Homo sapiens; GPCR-Ga dataset): Here we systematically quantified ligand-induced interactions between 148 GPCRs and all 11 unique G alpha subunit C-termini. For each receptor, we probed chimeric G alpha subunit activation via a transforming growth factor-alpha (TGF alpha) shedding response in HEK293 cells lacking endogenous Gq/11- and G12/13- signaling.   We defined positive coupling if any member of the subfamily scored LogRAi ≥ -1 and negative coupling if all of the members scored LogRAi < -1 (Figure 3A-B). ROC analysis gives AUC = 0.78 (Figure S4A) when considering high-confidence known coupling data and suggested a threshold of LogRAi ≥ -1.0 for defining true couplings.   The score associated to this interaction has a LogRAi ≥ -1.0.
19. S1PR2 (Sphingosine 1-phosphate receptor 2) up-regulates the activity of GNAI1 by binding.
  Evidence (PMID 31160049; Homo sapiens, HEK-293A cell; GPCR-Ga dataset): Here we systematically quantified ligand-induced interactions between 148 GPCRs and all 11 unique G alpha subunit C-termini. For each receptor, we probed chimeric G alpha subunit activation via a transforming growth factor-alpha (TGF alpha) shedding response in HEK293 cells lacking endogenous Gq/11- and G12/13- signaling.   We defined positive coupling if any member of the subfamily scored LogRAi ≥ -1 and negative coupling if all of the members scored LogRAi < -1 (Figure 3A-B). ROC analysis gives AUC = 0.78 (Figure S4A) when considering high-confidence known coupling data and suggested a threshold of LogRAi ≥ -1.0 for defining true couplings.   The score associated to this interaction has a LogRAi ≥ -1.0.
20. S1PR2 (Sphingosine 1-phosphate receptor 2) up-regulates GNAI1 by binding.
  Evidence (PMID 10488065; Homo sapiens): Edg-3 and edg-5 couple not only to gibut also to gqand g13.
21. S1PR3 (Sphingosine 1-phosphate receptor 3) up-regulates GNAI1 by binding.
  Evidence (PMID 10488065; Homo sapiens): Edg-3 and edg-5 couple not only to gibut also to gqand g13
22. S1PR3 (Sphingosine 1-phosphate receptor 3) up-regulates the activity of GNAI1 by binding.
  Evidence (PMID 31160049; Homo sapiens, HEK-293A cell; GPCR-Ga dataset): Here we systematically quantified ligand-induced interactions between 148 GPCRs and all 11 unique G alpha subunit C-termini. For each receptor, we probed chimeric G alpha subunit activation via a transforming growth factor-alpha (TGF alpha) shedding response in HEK293 cells lacking endogenous Gq/11- and G12/13- signaling.   We defined positive coupling if any member of the subfamily scored LogRAi ≥ -1 and negative coupling if all of the members scored LogRAi < -1 (Figure 3A-B). ROC analysis gives AUC = 0.78 (Figure S4A) when considering high-confidence known coupling data and suggested a threshold of LogRAi ≥ -1.0 for defining true couplings.   The score associated to this interaction has a LogRAi ≥ -1.0.
23. S1PR5 (Sphingosine 1-phosphate receptor 5) up-regulates the activity of GNAI1 by binding.
  Evidence (PMID 31160049; Homo sapiens, HEK-293A cell; GPCR-Ga dataset): Here we systematically quantified ligand-induced interactions between 148 GPCRs and all 11 unique G alpha subunit C-termini. For each receptor, we probed chimeric G alpha subunit activation via a transforming growth factor-alpha (TGF alpha) shedding response in HEK293 cells lacking endogenous Gq/11- and G12/13- signaling.   We defined positive coupling if any member of the subfamily scored LogRAi ≥ -1 and negative coupling if all of the members scored LogRAi < -1 (Figure 3A-B). ROC analysis gives AUC = 0.78 (Figure S4A) when considering high-confidence known coupling data and suggested a threshold of LogRAi ≥ -1.0 for defining true couplings.   The score associated to this interaction has a LogRAi ≥ -1.0.
24. SMO (Protein smoothened) up-regulates GNAI1 by binding.
  Evidence (PMID 23074268; Homo sapiens): Consistent with its predicted topology, smo couples to a specific family of inhibitory g protein (gis) to regulate hh signaling.
  Evidence (PMID 16885213; Mus musculus, MEF cell): We found that Smo, by virtue of what appears to be constitutive activity, activates all members of the G(i) family but does not activate members of the G(s), G(q), and G(12) families. The activation is suppressed by cyclopamine and other inhibitors of Hedgehog signaling and is enhanced by the Smo agonist purmorphamine.
25. SSTR1 (Somatostatin receptor type 1) up-regulates the activity of GNAI1 by binding.
  Evidence (PMID 31160049; Homo sapiens, HEK-293A cell; GPCR-Ga dataset): Here we systematically quantified ligand-induced interactions between 148 GPCRs and all 11 unique G alpha subunit C-termini. For each receptor, we probed chimeric G alpha subunit activation via a transforming growth factor-alpha (TGF alpha) shedding response in HEK293 cells lacking endogenous Gq/11- and G12/13- signaling.   We defined positive coupling if any member of the subfamily scored LogRAi ≥ -1 and negative coupling if all of the members scored LogRAi < -1 (Figure 3A-B). ROC analysis gives AUC = 0.78 (Figure S4A) when considering high-confidence known coupling data and suggested a threshold of LogRAi ≥ -1.0 for defining true couplings.   The score associated to this interaction has a LogRAi ≥ -1.0.
26. SSTR2 (Somatostatin receptor type 2) up-regulates the activity of GNAI1 by binding.
  Evidence (PMID 31160049; Homo sapiens, HEK-293A cell; GPCR-Ga dataset): Here we systematically quantified ligand-induced interactions between 148 GPCRs and all 11 unique G alpha subunit C-termini. For each receptor, we probed chimeric G alpha subunit activation via a transforming growth factor-alpha (TGF alpha) shedding response in HEK293 cells lacking endogenous Gq/11- and G12/13- signaling.   We defined positive coupling if any member of the subfamily scored LogRAi ≥ -1 and negative coupling if all of the members scored LogRAi < -1 (Figure 3A-B). ROC analysis gives AUC = 0.78 (Figure S4A) when considering high-confidence known coupling data and suggested a threshold of LogRAi ≥ -1.0 for defining true couplings.   The score associated to this interaction has a LogRAi ≥ -1.0.
  Evidence (PMID 35302493; Homo sapiens, HEK-293A cell; Subtype(s): Gi1; Source: Bouvier; Cell line: HEK293T (Bouvier); % of 1' G protein subtype (GproteinDb merged): 96%): This study describes the development and validation of a genetically encoded ebBRET-based biosensor platform allowing live-cell mapping of GPCR-G protein coupling preferences covering 12 heterotrimeric G proteins. Profiling of 100 therapeutically relevant human GPCRs resulted in 1500 pathway-specific concentration-response curves and revealed a great diversity of coupling profiles ranging from exquisite selectivity to broad promiscuity.In our dataset, which is the first using unmodified GPCRs and Gα proteins (except for Gs), 29% of the receptors coupled to only one family, whereas others displayed more promiscuity by coupling to 2, 3, or 4 families (36%, 25%, and 10%, respectively).
27. SSTR3 (Somatostatin receptor type 3) up-regulates the activity of GNAI1 by binding.
  Evidence (PMID 31160049; Homo sapiens, HEK-293A cell; GPCR-Ga dataset): Here we systematically quantified ligand-induced interactions between 148 GPCRs and all 11 unique G alpha subunit C-termini. For each receptor, we probed chimeric G alpha subunit activation via a transforming growth factor-alpha (TGF alpha) shedding response in HEK293 cells lacking endogenous Gq/11- and G12/13- signaling.   We defined positive coupling if any member of the subfamily scored LogRAi ≥ -1 and negative coupling if all of the members scored LogRAi < -1 (Figure 3A-B). ROC analysis gives AUC = 0.78 (Figure S4A) when considering high-confidence known coupling data and suggested a threshold of LogRAi ≥ -1.0 for defining true couplings.   The score associated to this interaction has a LogRAi ≥ -1.0.
28. SSTR4 (Somatostatin receptor type 4) up-regulates the activity of GNAI1 by binding.
  Evidence (PMID 31160049; Homo sapiens, HEK-293A cell; GPCR-Ga dataset): Here we systematically quantified ligand-induced interactions between 148 GPCRs and all 11 unique G alpha subunit C-termini. For each receptor, we probed chimeric G alpha subunit activation via a transforming growth factor-alpha (TGF alpha) shedding response in HEK293 cells lacking endogenous Gq/11- and G12/13- signaling.   We defined positive coupling if any member of the subfamily scored LogRAi ≥ -1 and negative coupling if all of the members scored LogRAi < -1 (Figure 3A-B). ROC analysis gives AUC = 0.78 (Figure S4A) when considering high-confidence known coupling data and suggested a threshold of LogRAi ≥ -1.0 for defining true couplings.   The score associated to this interaction has a LogRAi ≥ -1.0.
29. SSTR5 (Somatostatin receptor type 5) up-regulates the activity of GNAI1 by binding.
  Evidence (PMID 31160049; Homo sapiens, HEK-293A cell; GPCR-Ga dataset): Here we systematically quantified ligand-induced interactions between 148 GPCRs and all 11 unique G alpha subunit C-termini. For each receptor, we probed chimeric G alpha subunit activation via a transforming growth factor-alpha (TGF alpha) shedding response in HEK293 cells lacking endogenous Gq/11- and G12/13- signaling.   We defined positive coupling if any member of the subfamily scored LogRAi ≥ -1 and negative coupling if all of the members scored LogRAi < -1 (Figure 3A-B). ROC analysis gives AUC = 0.78 (Figure S4A) when considering high-confidence known coupling data and suggested a threshold of LogRAi ≥ -1.0 for defining true couplings.   The score associated to this interaction has a LogRAi ≥ -1.0.
30. TACR1 (Substance-P receptor) up-regulates the activity of GNAI1 by binding.
  Evidence (PMID 31160049; Homo sapiens; GPCR-Ga dataset): Here we systematically quantified ligand-induced interactions between 148 GPCRs and all 11 unique G alpha subunit C-termini. For each receptor, we probed chimeric G alpha subunit activation via a transforming growth factor-alpha (TGF alpha) shedding response in HEK293 cells lacking endogenous Gq/11- and G12/13- signaling.   We defined positive coupling if any member of the subfamily scored LogRAi ≥ -1 and negative coupling if all of the members scored LogRAi < -1 (Figure 3A-B). ROC analysis gives AUC = 0.78 (Figure S4A) when considering high-confidence known coupling data and suggested a threshold of LogRAi ≥ -1.0 for defining true couplings.   The score associated to this interaction has a LogRAi ≥ -1.0.
31. TACR2 (Substance-K receptor) up-regulates the activity of GNAI1 by binding.
  Evidence (PMID 31160049; Homo sapiens, HEK-293A cell; GPCR-Ga dataset): Here we systematically quantified ligand-induced interactions between 148 GPCRs and all 11 unique G alpha subunit C-termini. For each receptor, we probed chimeric G alpha subunit activation via a transforming growth factor-alpha (TGF alpha) shedding response in HEK293 cells lacking endogenous Gq/11- and G12/13- signaling.   We defined positive coupling if any member of the subfamily scored LogRAi ≥ -1 and negative coupling if all of the members scored LogRAi < -1 (Figure 3A-B). ROC analysis gives AUC = 0.78 (Figure S4A) when considering high-confidence known coupling data and suggested a threshold of LogRAi ≥ -1.0 for defining true couplings.   The score associated to this interaction has a LogRAi ≥ -1.0.
32. TACR3 (Neuromedin-K receptor) up-regulates the activity of GNAI1 by binding.
  Evidence (PMID 31160049; Homo sapiens, HEK-293A cell; GPCR-Ga dataset): Here we systematically quantified ligand-induced interactions between 148 GPCRs and all 11 unique G alpha subunit C-termini. For each receptor, we probed chimeric G alpha subunit activation via a transforming growth factor-alpha (TGF alpha) shedding response in HEK293 cells lacking endogenous Gq/11- and G12/13- signaling.   We defined positive coupling if any member of the subfamily scored LogRAi ≥ -1 and negative coupling if all of the members scored LogRAi < -1 (Figure 3A-B). ROC analysis gives AUC = 0.78 (Figure S4A) when considering high-confidence known coupling data and suggested a threshold of LogRAi ≥ -1.0 for defining true couplings.   The score associated to this interaction has a LogRAi ≥ -1.0.
33. TBXA2R (Thromboxane A2 receptor) up-regulates the activity of GNAI1 by binding.
  Evidence (PMID 31160049; Homo sapiens; GPCR-Ga dataset): Here we systematically quantified ligand-induced interactions between 148 GPCRs and all 11 unique G alpha subunit C-termini. For each receptor, we probed chimeric G alpha subunit activation via a transforming growth factor-alpha (TGF alpha) shedding response in HEK293 cells lacking endogenous Gq/11- and G12/13- signaling.   We defined positive coupling if any member of the subfamily scored LogRAi ≥ -1 and negative coupling if all of the members scored LogRAi < -1 (Figure 3A-B). ROC analysis gives AUC = 0.78 (Figure S4A) when considering high-confidence known coupling data and suggested a threshold of LogRAi ≥ -1.0 for defining true couplings.   The score associated to this interaction has a LogRAi ≥ -1.0.
34. UTS2R (Urotensin-2 receptor) up-regulates the activity of GNAI1 by binding.
  Evidence (PMID 31160049; Homo sapiens, HEK-293A cell; GPCR-Ga dataset): Here we systematically quantified ligand-induced interactions between 148 GPCRs and all 11 unique G alpha subunit C-termini. For each receptor, we probed chimeric G alpha subunit activation via a transforming growth factor-alpha (TGF alpha) shedding response in HEK293 cells lacking endogenous Gq/11- and G12/13- signaling.   We defined positive coupling if any member of the subfamily scored LogRAi ≥ -1 and negative coupling if all of the members scored LogRAi < -1 (Figure 3A-B). ROC analysis gives AUC = 0.78 (Figure S4A) when considering high-confidence known coupling data and suggested a threshold of LogRAi ≥ -1.0 for defining true couplings.   The score associated to this interaction has a LogRAi ≥ -1.0.
35. VIPR1 (Vasoactive intestinal polypeptide receptor 1) up-regulates the activity of GNAI1 by binding.
  Evidence (PMID 35302493; Homo sapiens, HEK-293A cell; Subtype(s): Gi1; Source: Bouvier; Cell line: HEK293T (Bouvier); % of 1' G protein subtype (GproteinDb merged): 67%): This study describes the development and validation of a genetically encoded ebBRET-based biosensor platform allowing live-cell mapping of GPCR-G protein coupling preferences covering 12 heterotrimeric G proteins. Profiling of 100 therapeutically relevant human GPCRs resulted in 1500 pathway-specific concentration-response curves and revealed a great diversity of coupling profiles ranging from exquisite selectivity to broad promiscuity.In our dataset, which is the first using unmodified GPCRs and Gα proteins (except for Gs), 29% of the receptors coupled to only one family, whereas others displayed more promiscuity by coupling to 2, 3, or 4 families (36%, 25%, and 10%, respectively).
36. GTP (small molecule) up-regulates GNAI1 by chemical activation.
  Evidence (PMID 12040175; Homo sapiens): Agonist binding triggers a conformational change in the receptor, which catalyses the dissociation of gdp from the alfa subunit followed by gtp-binding to galfa and the dissociation of galfa from gbetagamma subunits1. The alfa subunits of g proteins are divided into four subfamilies: galfas, galfai, galfaq and galfa12, and a single gpcr can couple to either one or more families of galfa proteins.
37. EGFR (Epidermal growth factor receptor) up-regulates the activity of GNAI1 by phosphorylation at Tyr154 (QLNDSAAyYLNDLDR), Tyr155 (LNDSAAYyLNDLDRI), Tyr320 (RKDTKEIyTHFTCAT).
  Evidence (PMID 33139573; in vitro): RTKs directly phosphorylate Gαi on Y154, 155, and Y320.
38. FLT1 (Vascular endothelial growth factor receptor 1) up-regulates the activity of GNAI1 by phosphorylation at Tyr320 (RKDTKEIyTHFTCAT), Tyr154 (QLNDSAAyYLNDLDR), Tyr155 (LNDSAAYyLNDLDRI).
  Evidence (PMID 33139573; in vitro): RTKs directly phosphorylate Gαi on Y154, 155, and Y320.
39. PDGFRB (Platelet-derived growth factor receptor beta) up-regulates the activity of GNAI1 by phosphorylation at Tyr154 (QLNDSAAyYLNDLDR), Tyr320 (RKDTKEIyTHFTCAT), Tyr155 (LNDSAAYyLNDLDRI).
  Evidence (PMID 33139573; in vitro): RTKs directly phosphorylate Gαi on Y154, 155, and Y320.
40. GPSM3 (G protein-signaling modulator 3) down-regulates the activity of GNAI1 by binding.
  Evidence (PMID 22843681; Homo sapiens, HEK-293 cell): GPSM3 acts through its two GoLoco motifs to exert GDP dissociation inhibitor activity over Galpha(i) subunits interactions between GPSM3 and Galphai1 or Gbeta1 (20) was assayed by BRET.
41. GDP (small molecule) down-regulates GNAI1 by chemical inhibition.
  Evidence (PMID 12040175; Homo sapiens): Galfa subunits cycle between inactive (gdp-bound) and active (gtp-bound) states, and the lifetime of the active state is limited by gtp hydrolysis.
42. hsa-miR-320a-5p (microRNA) represses the expression of GNAI1 by post transcriptional regulation.
  Evidence (PMID 23691483; Homo sapiens, SMMC-7721 cell): GNAI1 was a target of miR-320a/c/d in HCC cells.  Western blot assays revealed that miR-320a/c/d dramatically down-regulated the endogenous GNAI1 protein level, which indicates that these miRNAs may directly target GNAI1 in HCC cells.
43. hsa-miR-320c (microRNA) represses the expression of GNAI1 by post transcriptional regulation.
  Evidence (PMID 23691483; Homo sapiens, SMMC-7721 cell): GNAI1 was a target of miR-320a/c/d in HCC cells.  Western blot assays revealed that miR-320a/c/d dramatically down-regulated the endogenous GNAI1 protein level, which indicates that these miRNAs may directly target GNAI1 in HCC cells.  Taken together, these observations indicate that miR-320a/c/d facilitate the migration and invasion of HCC cells.
44. hsa-miR-320d (microRNA) represses the expression of GNAI1 by post transcriptional regulation.
  Evidence (PMID 23691483; Homo sapiens, SMMC-7721 cell): GNAI1 was a target of miR-320a/c/d in HCC cells.  Western blot assays revealed that miR-320a/c/d dramatically down-regulated the endogenous GNAI1 protein level, which indicates that these miRNAs may directly target GNAI1 in HCC cells.  Taken together, these observations indicate that miR-320a/c/d facilitate the migration and invasion of HCC cells.